Ornithine decarboxylase (SPE1, YKL184W, UniProt P08432); also called ODC

Organism: Saccharomyces cerevisiae S288C
EC: 4.1.1.17
General function: Involved in catalytic activity
Specific function: L-ornithine = putrescine + CO(2)

Reactions
Ornithine + hydron => Carbon dioxide + Putrescine
Ornithine + hydron => Putrescine + Carbon dioxide

Pathways
Glutathione metabolism (PW002395); beta-Alanine metabolism (PW002381); Arginine and proline metabolism (ec00330); Glutathione metabolism (ec00480); beta-Alanine metabolism (ec00410)

Metabolites
Putrescine; Ornithine; hydron; Carbon dioxide

Gene Ontology
Function: catalytic activity
Process: metabolic process; cellular amino acid derivative metabolic process; cellular biogenic amine metabolic process; cellular metabolic process; cellular amino acid and derivative metabolic process; polyamine metabolic process; polyamine biosynthetic process

References
PMID 3038869, PMID 8154185, PMID 8196765, PMID 14562106